Organism: Homo sapiens
Assembly: Heteropentamer

Components:
1. CHRNB2 processed chain (Neuronal acetylcholine receptor subunit beta-2, UniProt P17787-PRO_0000000379), 3 copies
2. CHRNA4 processed chain (Neuronal acetylcholine receptor subunit alpha-4, UniProt P43681-PRO_0000000351), 2 copies

Ligands: acetylcholine (CHEBI:15355); nicotine (CHEBI:18723)
Disease: Epilepsy (various forms); Susceptibility to nicotine dependence: Long term nicotine use can lead to neural adaptation either through post-translational upregulation of receptors at the plasma membrane, especially the high-affinity alpha4-beta2 type, or desensitisation or permanent inactivation affecting endogenous acetylcholine activation and pre-synaptic dopamine release.; Parkinson disease: A progressive, degenerative neurologic disease characterized by a TREMOR that is maximal at rest, retropulsion (i.e. a tendency to fall backwards), rigidity, stooped posture, slowness of voluntary movements, and a mask-like facial expression. Pathologic features include loss of melanin containing neurons in the substantia nigra and other pigmented nuclei of the brainstem. LEWY BODIES are present in the substantia nigra and locus coeruleus. Reduced receptor expression found only in the substantia nigra pars compacta.; Alzheimer’s Disease: A progressive, neurodegenerative disease characterized by loss of function and death of nerve cells in several areas of the brain leading to loss of cognitive function such as memory and language. Alzheimer’s Disease patients present with loss of acetylcholine receptor expression in the brain except for astrocytes which express more receptors with age. Beta-amyloid(1-42) inhibits acetylcholine receptor in rat hippocampal neurons.
Rhea reactions: RHEA:29463, RHEA:29671, RHEA:34963
Reactome: R-HSA-532622
PDB structures: 5KXI
ChEMBL targets: CHEMBL1907589
Evidence: physical interaction evidence used in manual assertion (ECO:0000353); intact:EBI-10690292
References: PMID 19126755, PMID 25869137, PMID 15470079, PMID 10353988, PMID 19481063, PMID 25460185

Complex: Neuronal nicotinic acetylcholine receptor complex, 2xalpha4-3xbeta2
Complex Portal accession: CPX-2180
Also called: neuronal acetylcholine receptor; alpha4-beta2; ionotropic acetylcholine receptor complex; neuronal nicotinic acetylcholine-gated ion channel complex; neuronal nicotinic cholinergic receptor complex, alpha4-beta2; neuronal nicotinic acetylcholine-gated receptor-channel complex; neuronal nicotinic acetylcholine-gated cation channel complex; neuronal nicotinic acetylcholine-gated receptor complex

A ligand-gated ion channel receptor complex that is sensitive to endogenous achetylcholine and exogenous nicotinic agents. Ligand binding causes a conformational change of the receptor resulting in the formation of a pore that is permeable to Na+ and/or Ca2+ (inward) and K+ (outward) thereby depolarising the neuron. Mediates fast, short-lived, mainly pre-synaptic transmission of neurotransmitters. Major receptor in Central Nervous System and predominantly found in cerebellum, cortex, forebrain, hippocampus, mesencephalon, striatum, superior colliculus and thalamus. Up-regulated by pro-inflammatory cytokines, for example TNF-alpha.

Properties: The alpha4-beta2 complex is found with stoichiometry of 2:3 and 3:2 (CPX-168); the 2:3-type is the receptor that is most sensitive to nicotine exposure and desensitisation. Upon chronic exposure it takes over from the 3:2-type. The 3:2-type is the acetylcholine receptor most permeable to Ca2+. The alpha subunit always supplies the ‘plus’-side of the ligand binding interface and determines ligand affinity whilst any subunit can supply the ‘minus’-binding side which determines ligand selectivity. At least two ligand binding sides are present. Each subunit has four transmembrane domains and the transmembrane domains line the channel, influencing channel conductance and ion selectivity. Signal sequences guide cotranslational assembly in the ER membrane. Palmitoylation of cysteine residues during assembly influences cell-specific expression on the plasma membrane. N-linked, NH2-terminal glycosylation is required for insertion into the plasma membrane. Phosphorylation of the cytoplasmic loop regulates assembly, expression and function. MW ~290 kD for pentamer.

Gene Ontology: nicotinic acetylcholine-gated receptor-channel complex (GO:0005892); acetylcholine-gated cation channel activity (GO:0022848); membrane depolarization (GO:0051899); acetylcholine binding (GO:0042166)